Tyrosine, Tryptophan, and Phenylalanine Metabolism in Plasmodium berghei
Subsystem of iAM_Pb448, a genome-scale metabolic model of Plasmodium berghei. It holds 10 reactions and 4 genes.
The model file names no subsystems; reactions are grouped by the subsystem or pathway that their identifiers have in BiGG, VMH, KEGG or MetaCyc, so a group may be only a fragment of its pathway.

- D-Erythrose 4-phosphate + H2O + Phosphoenolpyruvate => 2-Dehydro-3-deoxy-D-arabino-heptonate 7-phosphate + Phosphate in the cytosol. 3-deoxy-D-arabino-heptulosonate 7-phosphate synthetase (EC 2.5.1.54), no gene assigned.
- 2-Dehydro-3-deoxy-D-arabino-heptonate 7-phosphate => 3-Dehydroquinate + Phosphate in the cytosol. 3-dehydroquinate synthase (EC 4.2.3.4), no gene assigned.
- 3-Dehydroquinate <=> 3-Dehydroshikimate + H2O in the cytosol. 3-dehydroquinate dehydratase, irreversible (EC 4.2.1.10), no gene assigned.
- 3-Dehydroshikimate + H+ + NADPH <=> NADP+ + Shikimate in the cytosol. Shikimate dehydrogenase (EC 1.1.1.25, 1.1.1.282), no gene assigned.
- ATP + Shikimate => ADP + H+ + Shikimate 5-phosphate in the cytosol. Shikimate kinase (EC 2.7.1.71), encoded by PBANKA_030400.
- Phosphoenolpyruvate + Shikimate 5-phosphate <=> 5-O-(1-Carboxyvinyl)-3-phosphoshikimate + Phosphate in the cytosol. 3-phosphoshikimate 1-carboxyvinyltransferase (EC 2.5.1.19), encoded by PBANKA_030400.
- 5-O-(1-Carboxyvinyl)-3-phosphoshikimate => Chorismate + Phosphate in the cytosol. Chorismate synthase (EC 4.2.3.5), encoded by PBANKA_112190.
- Chorismate + L-Glutamine => Anthranilate + L-Glutamate + H+ + Pyruvate in the cytosol. Anthranilate synthase (EC 4.1.3.27), encoded by PBANKA_113970.
- 2-Oxoglutarate + L-Tyrosine <=> 3-(4-Hydroxyphenyl)pyruvate + L-Glutamate in the cytosol. Tyrosine transaminase (EC 2.6.1.57, 2.6.1.5, 2.6.1.9, 2.6.1.1), encoded by PBANKA_030230.
- 2-Oxoglutarate + L-Phenylalanine <=> L-Glutamate + Phenylpyruvate in the cytosol. Phenylalanine transaminase (EC 2.6.1.57, 2.6.1.5, 2.6.1.9, 2.6.1.1), encoded by PBANKA_030230.

Genes: PBANKA_113970, PBANKA_030400, PBANKA_030230, PBANKA_112190